Reaction: Pyruvate + (R)-3-Amino-2-methylpropanoate <-> L-Alanine + 2-Methyl-3-oxopropanoate (SABIO-RK)